Alanine, aspartate and glutamate metabolism (KEGG pathway; reactions matched in BKMS-react)

- adenylosuccinate synthase (EC 6.3.4.4) [Homo sapiens ADSS1, ADSS2; Mus musculus Adss1, Adss2; Saccharomyces cerevisiae S288C ADE12; Escherichia coli K-12 purA; Arabidopsis thaliana PURA; Bacillus subtilis subsp. subtilis str. 168 purA]: GTP + IMP + L-aspartate = GDP + phosphate + N6-(1,2-dicarboxyethyl)-AMP
   note: natural substrates
   ids: KEGG R01135; MetaCyc ADENYLOSUCCINATE-SYNTHASE-RXN; SABIO-RK 228; BRENDA BR141
- argininosuccinate synthase (EC 6.3.4.5) [Homo sapiens ASS1; Mus musculus Ass1; Saccharomyces cerevisiae S288C ARG1; Escherichia coli K-12 argG; Arabidopsis thaliana At4g24830; Bacillus subtilis subsp. subtilis str. 168 argG]: ATP + L-citrulline + L-aspartate = AMP + diphosphate + 2-(Nomega-L-arginino)succinate
   note: natural substrates
   ids: KEGG R01954; MetaCyc ARGSUCCINSYN-RXN; SABIO-RK 572; BRENDA BR142,BS408483
- carbamoyl-phosphate synthase (ammonia) (EC 6.3.4.16) [Homo sapiens CPS1, CAD; Mus musculus Cps1, Cad; Saccharomyces cerevisiae S288C CPA2, URA2; Escherichia coli K-12 carB; Arabidopsis thaliana CARB; Bacillus subtilis subsp. subtilis str. 168 pyrAB, carB]; carbamoyl-phosphate synthase (glutamine-hydrolysing) (EC 6.3.5.5) [Homo sapiens CAD; Mus musculus Cad; Saccharomyces cerevisiae S288C CPA1, CPA2, URA2; Escherichia coli K-12 carA, carB; Arabidopsis thaliana CARA, CARB; Bacillus subtilis subsp. subtilis str. 168 pyrAA, pyrAB, carA, carB]: 2 ATP + L-glutamine + hydrogencarbonate + H2O = 2 ADP + phosphate + L-glutamate + carbamoyl phosphate
   note: multi-step reaction (see R00256+R10948+R10949+R01395); natural substrates, multi-step reaction
   ids: KEGG R00575; MetaCyc CARBPSYN-RXN; SABIO-RK 203; BRENDA BR152
- adenylosuccinate lyase (EC 4.3.2.2) [Homo sapiens ADSL; Mus musculus Adsl; Saccharomyces cerevisiae S288C ADE13; Escherichia coli K-12 purB; Bacillus subtilis subsp. subtilis str. 168 purB]: N6-(1,2-dicarboxyethyl)AMP = fumarate + AMP
   note: natural substrates
   ids: KEGG R01083; MetaCyc AMPSYN-RXN; SABIO-RK 306; BRENDA BR3432
- aspartate N-acetyltransferase (EC 2.3.1.17) [Homo sapiens ASPNAT; Mus musculus Aspnat]: acetyl-CoA + L-aspartate = CoA + N-acetyl-L-aspartate
   note: natural substrates
   ids: KEGG R00487; MetaCyc ASPARTATE-N-ACETYLTRANSFERASE-RXN; BRENDA BR44015
- amidophosphoribosyltransferase (EC 2.4.2.14) [Homo sapiens PPAT; Mus musculus Ppat; Saccharomyces cerevisiae S288C ADE4; Escherichia coli K-12 purF; Arabidopsis thaliana ASE1, ASE2, ASE3; Bacillus subtilis subsp. subtilis str. 168 purF]: 5-phospho-beta-D-ribosylamine + diphosphate + L-glutamate = L-glutamine + 5-phospho-alpha-D-ribose 1-diphosphate + H2O
   note: natural substrates
   ids: KEGG R01072; MetaCyc PRPPAMIDOTRANS-RXN; SABIO-RK 114; BRENDA BR44270
- glutamine-fructose-6-phosphate transaminase (isomerizing) (EC 2.6.1.16) [Homo sapiens GFPT1, GFPT2; Mus musculus Gfpt1, Gfpt2; Saccharomyces cerevisiae S288C GFA1, YMR084W; Escherichia coli K-12 glmS; Arabidopsis thaliana GFAT1; Bacillus subtilis subsp. subtilis str. 168 glmS]: L-glutamine + D-fructose 6-phosphate = L-glutamate + D-glucosamine 6-phosphate
   note: natural substrates
   ids: KEGG R00768; MetaCyc L-GLN-FRUCT-6-P-AMINOTRANS-RXN; SABIO-RK 33; BRENDA BR47674
- glutamine-pyruvate transaminase (EC 2.6.1.15); beta-alanine-pyruvate transaminase (EC 2.6.1.18) [Homo sapiens AGXT2; Mus musculus Agxt2]; alanine transaminase (EC 2.6.1.2) [Homo sapiens GPT, GPT2; Mus musculus Gpt, Gpt2; Saccharomyces cerevisiae S288C ALT1; Escherichia coli K-12 alaA, alaC; Arabidopsis thaliana ALAAT1, ALAAT2, GGAT1, GGAT2]; glycine transaminase (EC 2.6.1.4) [Homo sapiens AADAT; Mus musculus Aadat; Arabidopsis thaliana GGAT1, GGAT2]; (R)-3-amino-2-methylpropionate-pyruvate transaminase (EC 2.6.1.40) [Homo sapiens AGXT2; Mus musculus Agxt2]; alanine-glyoxylate transaminase (EC 2.6.1.44) [Homo sapiens AGXT, AGXT2; Mus musculus Agxt, Agxt2; Saccharomyces cerevisiae S288C AGX1; Arabidopsis thaliana AGT2, AGT3, At3g08860, GGAT1, GGAT2, AGT1]; serine-glyoxylate transaminase (EC 2.6.1.45) [Arabidopsis thaliana AGT1]; serine-pyruvate transaminase (EC 2.6.1.51) [Homo sapiens AGXT; Mus musculus Agxt; Arabidopsis thaliana AGT1]; kynurenine-oxoglutarate transaminase (EC 2.6.1.7) [Homo sapiens AADAT, GOT2, KYAT1, KYAT3; Mus musculus Aadat, Got2, Kyat1, Kyat3; Saccharomyces cerevisiae S288C ARO9, BNA3]; amine transaminase (EC 2.6.1.B16): L-alanine + glyoxylate = pyruvate + glycine
   note: natural substrates
   ids: KEGG R00369; MetaCyc ALANINE--GLYOXYLATE-AMINOTRANSFERASE-RXN; SABIO-RK 836; BRENDA BR47693
- aldehyde dehydrogenase (NAD+) (EC 1.2.1.3) [Homo sapiens ALDH1A1, ALDH1B1, ALDH3A2, ALDH3B2, ALDH7A1, ALDH9A1, ALDH2; Mus musculus Aldh1a1, Aldh1a7, Aldh1b1, Aldh3a2, Aldh3b2, Aldh3b3, Aldh7a1, Aldh9a1, Aldh2; Saccharomyces cerevisiae S288C ALD2, ALD3, HFD1; Arabidopsis thaliana ALDH22A1, ALDH2B4, ALDH2B7, ALDH2C4, ALDH3F1, ALDH3H1, ALDH3I1, ALDH7B4; Bacillus subtilis subsp. subtilis str. 168 ywdH, aldX, dhaS, aldY]; L-glutamate gamma-semialdehyde dehydrogenase (EC 1.2.1.88) [Homo sapiens ALDH4A1; Mus musculus Aldh4a1; Saccharomyces cerevisiae S288C PUT2; Escherichia coli K-12 putA; Arabidopsis thaliana ALDH12A1; Bacillus subtilis subsp. subtilis str. 168 putC, rocA]: (S)-1-Pyrroline-5-carboxylate + NAD+ + 2 H2O <=> L-Glutamate + NADH + H+
   note: two-step reaction (see R03314+R00245)   NADPH (see R00708); natural substrates
   ids: KEGG R00707; SABIO-RK 1083,15086; BRENDA BS259182
- L-glutamate gamma-semialdehyde dehydrogenase (EC 1.2.1.88) [Homo sapiens ALDH4A1; Mus musculus Aldh4a1; Saccharomyces cerevisiae S288C PUT2; Escherichia coli K-12 putA; Arabidopsis thaliana ALDH12A1; Bacillus subtilis subsp. subtilis str. 168 putC, rocA]: (S)-1-Pyrroline-5-carboxylate + NADP+ + 2 H2O <=> L-Glutamate + NADPH + H+
   note: possibly two-step reaction   NADH (see R00707); natural substrates
   ids: KEGG R00708; SABIO-RK 1084; BRENDA BS375563
- carbamoyl-phosphate synthase (ammonia) (EC 6.3.4.16) [Homo sapiens CPS1, CAD; Mus musculus Cps1, Cad; Saccharomyces cerevisiae S288C CPA2, URA2; Escherichia coli K-12 carB; Arabidopsis thaliana CARB; Bacillus subtilis subsp. subtilis str. 168 pyrAB, carB]; carbamoyl-phosphate synthase (glutamine-hydrolysing) (EC 6.3.5.5) [Homo sapiens CAD; Mus musculus Cad; Saccharomyces cerevisiae S288C CPA1, CPA2, URA2; Escherichia coli K-12 carA, carB; Arabidopsis thaliana CARA, CARB; Bacillus subtilis subsp. subtilis str. 168 pyrAA, pyrAB, carA, carB]: 2 ATP + Ammonia + CO2 + H2O <=> 2 ADP + Orthophosphate + Carbamoyl phosphate
   note: natural substrates
   ids: KEGG R00149; SABIO-RK 715; BRENDA BS369145
- asparagine-oxo-acid transaminase (EC 2.6.1.14): L-Asparagine + 2-Oxo acid <=> 2-Oxosuccinamate + L-Amino acid
   note: natural substrates
   ids: KEGG R01346
- argininosuccinate lyase (EC 4.3.2.1) [Homo sapiens ASL; Mus musculus Asl; Saccharomyces cerevisiae S288C ARG4; Escherichia coli K-12 argH; Arabidopsis thaliana At5g10920; Bacillus subtilis subsp. subtilis str. 168 argH]; adenylosuccinate lyase (EC 4.3.2.2) [Homo sapiens ADSL; Mus musculus Adsl; Saccharomyces cerevisiae S288C ADE13; Escherichia coli K-12 purB; Bacillus subtilis subsp. subtilis str. 168 purB]: 2-(Nomega-L-arginino)succinate = fumarate + L-arginine
   note: natural substrates
   ids: KEGG R01086; MetaCyc ARGSUCCINLYA-RXN; SABIO-RK 573; BRENDA BR3431
- glutamate decarboxylase (EC 4.1.1.15) [Homo sapiens GAD1, GAD2; Mus musculus Gad1, Gad2; Saccharomyces cerevisiae S288C GAD1; Escherichia coli K-12 gadA, gadB; Arabidopsis thaliana GAD1, GAD2, GAD3, GAD4, GAD5]; tyrosine decarboxylase (EC 4.1.1.25) [Arabidopsis thaliana TYRDC]; sulfinoalanine decarboxylase (EC 4.1.1.29) [Homo sapiens CSAD, GADL1; Mus musculus Csad, Gadl1]: L-glutamate = 4-aminobutanoate + CO2
   note: natural substrates
   ids: KEGG R00261; MetaCyc GLUTDECARBOX-RXN; SABIO-RK 766; BRENDA BR275
- glutamate synthase (NADPH) (EC 1.4.1.13) [Escherichia coli K-12 gltB, gltD; Bacillus subtilis subsp. subtilis str. 168 gltA, gltB]; glutamate synthase (NAD(P)H) (EC 1.4.1.B5): 2 L-glutamate + NADP+ = L-glutamine + 2-oxoglutarate + NADPH + H+
   note: two-step reaction (see R00256+R00248); natural substrates
   ids: KEGG R00114; MetaCyc GLUTAMATESYN-RXN; SABIO-RK 694; BRENDA BR36861
- glutamate synthase (NADPH) (EC 1.4.1.13) [Escherichia coli K-12 gltB, gltD; Bacillus subtilis subsp. subtilis str. 168 gltA, gltB]; glutamate synthase (NADH) (EC 1.4.1.14) [Saccharomyces cerevisiae S288C GLT1; Arabidopsis thaliana GLT1]: 2 L-glutamate + NAD+ = L-glutamine + 2-oxoglutarate + NADH + H+
   note: natural substrates
   ids: KEGG R00093; MetaCyc GLUTAMATE-SYNTHASE-NADH-RXN; SABIO-RK 675; BRENDA BR36862
- alanine dehydrogenase (EC 1.4.1.1) [Bacillus subtilis subsp. subtilis str. 168 ald]; glutamate synthase (NADH) (EC 1.4.1.14) [Saccharomyces cerevisiae S288C GLT1; Arabidopsis thaliana GLT1]; glutamate dehydrogenase (EC 1.4.1.2) [Saccharomyces cerevisiae S288C GDH2; Bacillus subtilis subsp. subtilis str. 168 rocG, gudB]; aspartate dehydrogenase (EC 1.4.1.21); secondary-alkyl amine dehydrogenase [NAD(P)+] (EC 1.4.1.28); glutamate dehydrogenase [NAD(P)+] (EC 1.4.1.3) [Homo sapiens GLUD1, GLUD2; Mus musculus Glud1; Arabidopsis thaliana GDH1, GDH2, GSH3]; glutamate dehydrogenase (NADP+) (EC 1.4.1.4) [Saccharomyces cerevisiae S288C GDH1, GDH3; Escherichia coli K-12 gdhA]; L-amino-acid dehydrogenase (EC 1.4.1.5): L-glutamate + H2O + NAD+ = 2-oxoglutarate + NH3 + NADH + H+
   note: NADPH (ec 1.4.1.3 and 1.4.1.4, see R00248); natural substrates
   ids: KEGG R00243; MetaCyc GLUTAMATE-DEHYDROGENASE-NADP+-RXN_WOP,GLUTAMATE-DEHYDROGENASE-RXN; SABIO-RK 755; BRENDA BR36868
- glutamate synthase (NADPH) (EC 1.4.1.13) [Escherichia coli K-12 gltB, gltD; Bacillus subtilis subsp. subtilis str. 168 gltA, gltB]; glutamate dehydrogenase (EC 1.4.1.2) [Saccharomyces cerevisiae S288C GDH2; Bacillus subtilis subsp. subtilis str. 168 rocG, gudB]; aspartate dehydrogenase (EC 1.4.1.21); glutamate dehydrogenase [NAD(P)+] (EC 1.4.1.3) [Homo sapiens GLUD1, GLUD2; Mus musculus Glud1; Arabidopsis thaliana GDH1, GDH2, GSH3]; glutamate dehydrogenase (NADP+) (EC 1.4.1.4) [Saccharomyces cerevisiae S288C GDH1, GDH3; Escherichia coli K-12 gdhA]; no enzyme assigned: L-glutamate + H2O + NADP+ = 2-oxoglutarate + NH3 + NADPH + H+
   note: NADH (ec 1.4.1.3, see R00243); natural substrates
   ids: KEGG R00248; MetaCyc GLUTAMATE-DEHYDROGENASE-NADP+-RXN,GLUTDEHYD-RXN,RXN-20084; SABIO-RK 757; BRENDA BR36869,BS397591_WOP
- glutamine synthetase (EC 6.3.1.2) [Homo sapiens GLUL; Mus musculus Glul; Saccharomyces cerevisiae S288C GLN1; Escherichia coli K-12 glnA; Arabidopsis thaliana GLN1-1, GLN1-2, GLN1-3, GLN1-4, GLN1-5, GLN2; Bacillus subtilis subsp. subtilis str. 168 glnA]: ATP + L-glutamate + NH3 = ADP + phosphate + L-glutamine
   note: natural substrates
   ids: KEGG R00253; MetaCyc GLUTAMINESYN-RXN; SABIO-RK 760; BRENDA BR6443
- aspartate carbamoyltransferase (EC 2.1.3.2) [Homo sapiens CAD; Mus musculus Cad; Saccharomyces cerevisiae S288C URA2; Escherichia coli K-12 pyrB; Arabidopsis thaliana PYRB; Bacillus subtilis subsp. subtilis str. 168 pyrB]: carbamoyl phosphate + L-aspartate = phosphate + N-carbamoyl-L-aspartate
   note: natural substrates
   ids: KEGG R01397; MetaCyc ASPCARBTRANS-RXN; SABIO-RK 398; BRENDA BR43949
- carboxypeptidase A (EC 3.4.17.1) [Homo sapiens CPA1, CPA3; Mus musculus Cpa1, Cpa3]; (indol-3-yl)acetyl-L-aspartate hydrolase (EC 3.5.1.134); N-acyl-aliphatic-L-amino acid amidohydrolase (EC 3.5.1.14) [Homo sapiens ACY1, PM20D1; Mus musculus Acy1, Pm20d1]; aspartoacylase (EC 3.5.1.15) [Homo sapiens ASPA; Mus musculus Aspa]; N-formylglutamate deformylase (EC 3.5.1.68): N-acetyl-L-aspartate + H2O = acetate + L-aspartate
   note: natural substrates
   ids: KEGG R00488; MetaCyc RXN-13680; SABIO-RK 920; BRENDA BS140645
- asparagine synthase (glutamine-hydrolysing) (EC 6.3.5.4) [Homo sapiens ASNS; Mus musculus Asns; Saccharomyces cerevisiae S288C ASN1, ASN2; Escherichia coli K-12 asnB; Arabidopsis thaliana ASN1, ASN2, ASN3; Bacillus subtilis subsp. subtilis str. 168 asnB, asnH, asnO]: ATP + L-aspartate + L-glutamine + H2O = AMP + diphosphate + L-asparagine + L-glutamate
   note: two-step reaction (see R00256+R00483); natural substrates
   ids: KEGG R00578; MetaCyc ASNSYNB-RXN; BRENDA BR151
- tryptophanyl aminopeptidase (EC 3.4.11.17); asparaginase (EC 3.5.1.1) [Homo sapiens ASRGL1, ASPG; Mus musculus Asrgl1, Aspg; Saccharomyces cerevisiae S288C ASP3-1, ASP3-2, ASP3-3, ASP3-4, ASP1; Escherichia coli K-12 ansA, ansB; Bacillus subtilis subsp. subtilis str. 168 ansA, ansZ]; glutaminase (EC 3.5.1.2) [Homo sapiens ASNS, QRSL1, GLS, GLS2, CAD; Mus musculus Asns, Qrsl1, Gls, Gls2, Cad; Saccharomyces cerevisiae S288C HER2, HIS7, URA2, SNO1, SNO2, SNO3; Escherichia coli K-12 glsA1, glsA2, hisH; Arabidopsis thaliana GATA, HISN4, PDX2; Bacillus subtilis subsp. subtilis str. 168 gatA, glsA1, glsA2, hisH, pdxT, purQ]; glutamin-(asparagin-)ase (EC 3.5.1.38); peptidyl-glutaminase (EC 3.5.1.43); protein-glutamine glutaminase (EC 3.5.1.44) [Homo sapiens TGM2; Mus musculus Tgm2; Escherichia coli K-12 cheB; Bacillus subtilis subsp. subtilis str. 168 cheB, cheD]; imidazole glycerol phosphate synthase (EC 4.3.1.B2); imidazole glycerol-phosphate synthase (EC 4.3.2.10) [Saccharomyces cerevisiae S288C HIS7; Escherichia coli K-12 hisH, hisF; Arabidopsis thaliana HISN4; Bacillus subtilis subsp. subtilis str. 168 hisH, hisF]; pyridoxal 5'-phosphate synthase (glutamine hydrolysing) (EC 4.3.3.6) [Saccharomyces cerevisiae S288C SNO1, SNO2, SNO3, SNZ1, SNZ2, SNZ3; Arabidopsis thaliana PDX11, PDX13, PDX2; Bacillus subtilis subsp. subtilis str. 168 pdxS, pdxT]; CTP synthase (glutamine hydrolysing) (EC 6.3.4.2) [Homo sapiens CTPS1, CTPS2; Mus musculus Ctps1, Ctps2; Saccharomyces cerevisiae S288C URA7, URA8; Escherichia coli K-12 pyrG; Bacillus subtilis subsp. subtilis str. 168 pyrG]; lipid II isoglutaminyl synthase (glutamine-hydrolysing) (EC 6.3.5.13); GMP synthase (glutamine-hydrolysing) (EC 6.3.5.2) [Homo sapiens GMPS; Mus musculus Gmps; Saccharomyces cerevisiae S288C GUA1; Escherichia coli K-12 guaA; Bacillus subtilis subsp. subtilis str. 168 guaA]; asparagine synthase (glutamine-hydrolysing) (EC 6.3.5.4) [Homo sapiens ASNS; Mus musculus Asns; Saccharomyces cerevisiae S288C ASN1, ASN2; Escherichia coli K-12 asnB; Arabidopsis thaliana ASN1, ASN2, ASN3; Bacillus subtilis subsp. subtilis str. 168 asnB, asnH, asnO]; carbamoyl-phosphate synthase (glutamine-hydrolysing) (EC 6.3.5.5) [Homo sapiens CAD; Mus musculus Cad; Saccharomyces cerevisiae S288C CPA1, CPA2, URA2; Escherichia coli K-12 carA, carB; Arabidopsis thaliana CARA, CARB; Bacillus subtilis subsp. subtilis str. 168 pyrAA, pyrAB, carA, carB]; asparaginyl-tRNA synthase (glutamine-hydrolysing) (EC 6.3.5.6) [Bacillus subtilis subsp. subtilis str. 168 gatB]; glutaminyl-tRNA synthase (glutamine-hydrolysing) (EC 6.3.5.7) [Homo sapiens GATB; Mus musculus Gatb; Saccharomyces cerevisiae S288C PET112; Arabidopsis thaliana GATB; Bacillus subtilis subsp. subtilis str. 168 gatB]; gamma-glutamyltransferase (EC 2.3.2.2) [Homo sapiens GGT1, GGT3P, GGT5, GGT6, GGT7; Mus musculus Ggt1, Ggt5, Ggt6, Ggt7; Saccharomyces cerevisiae S288C ECM38; Escherichia coli K-12 ggt; Arabidopsis thaliana GGT1, GGT2, GGT3; Bacillus subtilis subsp. subtilis str. 168 ggt, ywrD];  (EC 2.4.2); amidophosphoribosyltransferase (EC 2.4.2.14) [Homo sapiens PPAT; Mus musculus Ppat; Saccharomyces cerevisiae S288C ADE4; Escherichia coli K-12 purF; Arabidopsis thaliana ASE1, ASE2, ASE3; Bacillus subtilis subsp. subtilis str. 168 purF]; 4-amino-4-deoxychorismate synthase (2-amino-4-deoxychorismate-forming) (EC 2.6.1.123); aminodeoxychorismate synthase (EC 2.6.1.85) [Saccharomyces cerevisiae S288C ABZ1; Escherichia coli K-12 pabA, pabB; Arabidopsis thaliana ADCS; Bacillus subtilis subsp. subtilis str. 168 pabA, pabB]; glutamate synthase (NADPH) (EC 1.4.1.13) [Escherichia coli K-12 gltB, gltD; Bacillus subtilis subsp. subtilis str. 168 gltA, gltB]; glutamate synthase (NADH) (EC 1.4.1.14) [Saccharomyces cerevisiae S288C GLT1; Arabidopsis thaliana GLT1]; glutamate synthase (ferredoxin) (EC 1.4.7.1) [Arabidopsis thaliana GLU1, GLU2]; no enzyme assigned: L-glutamine + H2O = L-glutamate + NH3
   note: ec 2.6.1.85 (see R01716, R00256+R05552)   ec 6.3.4.2 (see R00573, R00256+R00571)   ec 6.3.5.4 (see R00578, R00256+R00483)   ec 6.3.5.5 (see R00575, R00256+R10948+R10949+R01395)   ec 2.6.1.123 (see R12939, R00256+R12937+R12938); Glutaminase hydrolyzes |FRAME: GLN|, releasing |FRAME: AMMONIA|. When the glutaminase is a free-standing enzyme, the released ammonia quickly binds a proton to become |FRAME:AMMONIUM|, which is more stable at neutral pH.  However, many enzymes are multifunctional, containing both a glutaminase domain and an additional domain that utilizes ammonia. The two active sites in such enzymes are connected by channel through which the ammonia molecules are transferred directly to the next active site. These channels are specific for |FRAME: AMMONIA| and do not transfer |FRAME: AMMONIUM| ions |CITS: [Mullins99][15849257][17559838][18220365][19921932]|.  This is different from stand-alone glutaminases, which can produce ammonium, the more stable form under neutral pH.; natural substrates
   ids: KEGG R00256; MetaCyc GLUTAMIN-RXN,RXN-22710; SABIO-RK 762; BRENDA BR22683
- glutamine-pyruvate transaminase (EC 2.6.1.15); serine-pyruvate transaminase (EC 2.6.1.51) [Homo sapiens AGXT; Mus musculus Agxt; Arabidopsis thaliana AGT1]: L-glutamine + pyruvate = 2-oxoglutaramate + L-alanine
   note: natural substrates
   ids: KEGG R00576; MetaCyc GLUTAMINE--PYRUVATE-AMINOTRANSFERASE-RXN; SABIO-RK 977; BRENDA BR47673
- aspartate transaminase (EC 2.6.1.1) [Homo sapiens GOT1L1, GOT1, GOT2; Mus musculus Got1l1, Got1, Got2; Saccharomyces cerevisiae S288C AAT2, AAT1; Escherichia coli K-12 aspC; Arabidopsis thaliana ASP1, ASP2, ASP3, ASP4, ASP5, PAT; Bacillus subtilis subsp. subtilis str. 168 aspB, yhdR]; alanine-oxo-acid transaminase (EC 2.6.1.12); glutamine-phenylpyruvate transaminase (EC 2.6.1.64) [Homo sapiens KYAT1; Mus musculus Kyat1]; aspartate-prephenate aminotransferase (EC 2.6.1.78) [Arabidopsis thaliana PAT]: pyruvate + L-aspartate = L-alanine + oxaloacetate
   note: natural substrates
   ids: KEGG R00400; BRENDA BS353464
- omega-amidase (EC 3.5.1.3) [Homo sapiens NIT2; Mus musculus Nit2; Saccharomyces cerevisiae S288C NIT3; Escherichia coli K-12 yafV; Arabidopsis thaliana NLP3]: 2-oxosuccinamate + H2O = 2-oxosuccinate + NH3
   note: natural substrates
   ids: KEGG R00348; MetaCyc RXN-6562; SABIO-RK 822; BRENDA BS189843
- acetylornithine transaminase (EC 2.6.1.11) [Saccharomyces cerevisiae S288C ARG8; Escherichia coli K-12 argD; Arabidopsis thaliana WIN1; Bacillus subtilis subsp. subtilis str. 168 argD]; beta-alanine—2-oxoglutarate transaminase (EC 2.6.1.120); 4-aminobutyrate-2-oxoglutarate transaminase (EC 2.6.1.19) [Homo sapiens ABAT; Mus musculus Abat; Saccharomyces cerevisiae S288C UGA1; Escherichia coli K-12 gabT, puuE; Bacillus subtilis subsp. subtilis str. 168 gabT]; alanine transaminase (EC 2.6.1.2) [Homo sapiens GPT, GPT2; Mus musculus Gpt, Gpt2; Saccharomyces cerevisiae S288C ALT1; Escherichia coli K-12 alaA, alaC; Arabidopsis thaliana ALAAT1, ALAAT2, GGAT1, GGAT2]; (S)-3-amino-2-methylpropionate transaminase (EC 2.6.1.22) [Homo sapiens ABAT; Mus musculus Abat; Bacillus subtilis subsp. subtilis str. 168 gabT]; diamine transaminase (EC 2.6.1.29) [Escherichia coli K-12 patA]; 5-aminovalerate transaminase (EC 2.6.1.48) [Escherichia coli K-12 gabT]: 4-aminobutanoate + 2-oxoglutarate = succinate semialdehyde + L-glutamate
   note: natural substrates
   ids: KEGG R01648; MetaCyc GABATRANSAM-RXN; SABIO-RK 1785; BRENDA BR47437
- aspartate transaminase (EC 2.6.1.1) [Homo sapiens GOT1L1, GOT1, GOT2; Mus musculus Got1l1, Got1, Got2; Saccharomyces cerevisiae S288C AAT2, AAT1; Escherichia coli K-12 aspC; Arabidopsis thaliana ASP1, ASP2, ASP3, ASP4, ASP5, PAT; Bacillus subtilis subsp. subtilis str. 168 aspB, yhdR]; alanine-oxo-acid transaminase (EC 2.6.1.12); alanine transaminase (EC 2.6.1.2) [Homo sapiens GPT, GPT2; Mus musculus Gpt, Gpt2; Saccharomyces cerevisiae S288C ALT1; Escherichia coli K-12 alaA, alaC; Arabidopsis thaliana ALAAT1, ALAAT2, GGAT1, GGAT2]; 2-aminoethylphosphonate-pyruvate transaminase (EC 2.6.1.37); 2-aminoadipate transaminase (EC 2.6.1.39) [Homo sapiens AADAT; Mus musculus Aadat; Saccharomyces cerevisiae S288C ARO8]; glycine transaminase (EC 2.6.1.4) [Homo sapiens AADAT; Mus musculus Aadat; Arabidopsis thaliana GGAT1, GGAT2]; branched-chain-amino-acid transaminase (EC 2.6.1.42) [Homo sapiens BCAT1, BCAT2; Mus musculus Bcat1, Bcat2; Saccharomyces cerevisiae S288C BAT1, BAT2; Escherichia coli K-12 ilvE; Arabidopsis thaliana BCAT1, BCAT2, BCAT3, BCAT5, BCAT6; Bacillus subtilis subsp. subtilis str. 168 ilvE, ilvK]; tyrosine transaminase (EC 2.6.1.5) [Homo sapiens TAT; Mus musculus Tat; Arabidopsis thaliana ISS1, TAT]; glutamate-prephenate aminotransferase (EC 2.6.1.79) [Arabidopsis thaliana PAT]: L-alanine + 2-oxoglutarate = pyruvate + L-glutamate
   note: natural substrates
   ids: KEGG R00258; MetaCyc ALANINE-AMINOTRANSFERASE-RXN,RXN-13698; SABIO-RK 763; BRENDA BR47397
- aspartate transaminase (EC 2.6.1.1) [Homo sapiens GOT1L1, GOT1, GOT2; Mus musculus Got1l1, Got1, Got2; Saccharomyces cerevisiae S288C AAT2, AAT1; Escherichia coli K-12 aspC; Arabidopsis thaliana ASP1, ASP2, ASP3, ASP4, ASP5, PAT; Bacillus subtilis subsp. subtilis str. 168 aspB, yhdR]; 4-aminobutyrate-2-oxoglutarate transaminase (EC 2.6.1.19) [Homo sapiens ABAT; Mus musculus Abat; Saccharomyces cerevisiae S288C UGA1; Escherichia coli K-12 gabT, puuE; Bacillus subtilis subsp. subtilis str. 168 gabT]; alanine transaminase (EC 2.6.1.2) [Homo sapiens GPT, GPT2; Mus musculus Gpt, Gpt2; Saccharomyces cerevisiae S288C ALT1; Escherichia coli K-12 alaA, alaC; Arabidopsis thaliana ALAAT1, ALAAT2, GGAT1, GGAT2]; 2-aminoadipate transaminase (EC 2.6.1.39) [Homo sapiens AADAT; Mus musculus Aadat; Saccharomyces cerevisiae S288C ARO8]; branched-chain-amino-acid transaminase (EC 2.6.1.42) [Homo sapiens BCAT1, BCAT2; Mus musculus Bcat1, Bcat2; Saccharomyces cerevisiae S288C BAT1, BAT2; Escherichia coli K-12 ilvE; Arabidopsis thaliana BCAT1, BCAT2, BCAT3, BCAT5, BCAT6; Bacillus subtilis subsp. subtilis str. 168 ilvE, ilvK]; tyrosine transaminase (EC 2.6.1.5) [Homo sapiens TAT; Mus musculus Tat; Arabidopsis thaliana ISS1, TAT]; aromatic-amino-acid transaminase (EC 2.6.1.57) [Saccharomyces cerevisiae S288C ARO8, ARO9; Escherichia coli K-12 tyrB]; cysteine-conjugate transaminase (EC 2.6.1.75); aspartate-prephenate aminotransferase (EC 2.6.1.78) [Arabidopsis thaliana PAT]; glutamate-prephenate aminotransferase (EC 2.6.1.79) [Arabidopsis thaliana PAT]: L-aspartate + 2-oxoglutarate = oxaloacetate + L-glutamate
   note: natural substrates
   ids: KEGG R00355; MetaCyc ASPAMINOTRANS-RXN,RXN-13697; SABIO-RK 825; BRENDA BR47671,BS377429
- ureidosuccinase (EC 3.5.1.7): N-carbamoyl-L-aspartate + H2O = L-aspartate + CO2 + NH3
   note: natural substrates
   ids: KEGG R00484; MetaCyc UREIDOSUCCINASE-RXN; BRENDA BR19255,BS116395
- amino-acid racemase (EC 5.1.1.10) [Escherichia coli K-12 ygeA; Bacillus subtilis subsp. subtilis str. 168 racX]; aspartate racemase (EC 5.1.1.13): L-aspartate = D-aspartate
   note: natural substrates
   ids: KEGG R00491; MetaCyc ASPARTATE-RACEMASE-RXN; SABIO-RK 923; BRENDA BR166
- aspartate 4-decarboxylase (EC 4.1.1.12); cystathionine gamma-lyase (EC 4.4.1.1) [Homo sapiens CTH; Mus musculus Cth; Saccharomyces cerevisiae S288C CYS3; Arabidopsis thaliana DES1; Bacillus subtilis subsp. subtilis str. 168 mccB]: L-aspartate = L-alanine + CO2
   note: natural substrates
   ids: KEGG R00397; MetaCyc ASPARTATE-4-DECARBOXYLASE-RXN; SABIO-RK 858; BRENDA BR273
- aspartate ammonia-lyase (EC 4.3.1.1) [Escherichia coli K-12 aspA; Bacillus subtilis subsp. subtilis str. 168 ansB]; methylaspartate ammonia-lyase (EC 4.3.1.2): L-aspartate = fumarate + NH3
   note: natural substrates
   ids: KEGG R00490; MetaCyc ASPARTASE-RXN; SABIO-RK 922; BRENDA BR481
- no enzyme assigned; aspartate-ammonia ligase (EC 6.3.1.1) [Escherichia coli K-12 asnA]; asparagine synthase (glutamine-hydrolysing) (EC 6.3.5.4) [Homo sapiens ASNS; Mus musculus Asns; Saccharomyces cerevisiae S288C ASN1, ASN2; Escherichia coli K-12 asnB; Arabidopsis thaliana ASN1, ASN2, ASN3; Bacillus subtilis subsp. subtilis str. 168 asnB, asnH, asnO]: ATP + L-aspartate + NH3 = AMP + diphosphate + L-asparagine
   note: second step of multi-step reaction (ec 6.3.5.4, see R00578, R00256+R00483); natural substrates, multi-step reaction
   ids: KEGG R00483; MetaCyc ASNSYNA-RXN,RXN-22734; BRENDA BR93
- D-aspartate oxidase (EC 1.4.3.1) [Homo sapiens DDO; Mus musculus Ddo]; L-aspartate oxidase (EC 1.4.3.16) [Escherichia coli K-12 nadB; Arabidopsis thaliana AO; Bacillus subtilis subsp. subtilis str. 168 nadB]; L-amino-acid oxidase (EC 1.4.3.2) [Homo sapiens IL4I1; Mus musculus Il4i1; Bacillus subtilis subsp. subtilis str. 168 yobN]; D-amino-acid oxidase (EC 1.4.3.3) [Homo sapiens DAO; Mus musculus Dao]: L-aspartate + H2O + O2 = oxaloacetate + NH3 + H2O2
   note: see R00359; natural substrates
   ids: KEGG R00357; SABIO-RK 827; BRENDA BS258998
- tryptophanyl aminopeptidase (EC 3.4.11.17); beta-aspartyl-peptidase (EC 3.4.19.5) [Homo sapiens ASRGL1; Mus musculus Asrgl1; Escherichia coli K-12 iaaA; Arabidopsis thaliana At5g61540, At5g08100, At3g16150]; asparaginase (EC 3.5.1.1) [Homo sapiens ASRGL1, ASPG; Mus musculus Asrgl1, Aspg; Saccharomyces cerevisiae S288C ASP3-1, ASP3-2, ASP3-3, ASP3-4, ASP1; Escherichia coli K-12 ansA, ansB; Bacillus subtilis subsp. subtilis str. 168 ansA, ansZ]; aryl-acylamidase (EC 3.5.1.13); glutaminase (EC 3.5.1.2) [Homo sapiens ASNS, QRSL1, GLS, GLS2, CAD; Mus musculus Asns, Qrsl1, Gls, Gls2, Cad; Saccharomyces cerevisiae S288C HER2, HIS7, URA2, SNO1, SNO2, SNO3; Escherichia coli K-12 glsA1, glsA2, hisH; Arabidopsis thaliana GATA, HISN4, PDX2; Bacillus subtilis subsp. subtilis str. 168 gatA, glsA1, glsA2, hisH, pdxT, purQ]; N4-(beta-N-acetylglucosaminyl)-L-asparaginase (EC 3.5.1.26) [Homo sapiens AGA; Mus musculus Aga]; omega-amidase (EC 3.5.1.3) [Homo sapiens NIT2; Mus musculus Nit2; Saccharomyces cerevisiae S288C NIT3; Escherichia coli K-12 yafV; Arabidopsis thaliana NLP3]; glutamin-(asparagin-)ase (EC 3.5.1.38); cyanoalanine nitrilase (EC 3.5.5.4) [Arabidopsis thaliana NIT4]: L-asparagine + H2O = L-aspartate + NH3
   note: natural substrates
   ids: KEGG R00485; MetaCyc ASPARAGHYD-RXN; SABIO-RK 917; BRENDA BR22679
- 2-oxoglutaramate amidase (EC 3.5.1.111) [Bacillus subtilis subsp. subtilis str. 168 mtnU]; omega-amidase (EC 3.5.1.3) [Homo sapiens NIT2; Mus musculus Nit2; Saccharomyces cerevisiae S288C NIT3; Escherichia coli K-12 yafV; Arabidopsis thaliana NLP3]; N-methyl-2-oxoglutaramate hydrolase (EC 3.5.1.36): 2-oxoglutaramate + H2O = 2-oxoglutarate + NH3
   note: natural substrates
   ids: KEGG R00269; MetaCyc RXN-13072; SABIO-RK 771; BRENDA BR50321
- alanine dehydrogenase (EC 1.4.1.1) [Bacillus subtilis subsp. subtilis str. 168 ald]; aspartate dehydrogenase (EC 1.4.1.21); valine dehydrogenase (NAD+) (EC 1.4.1.23); secondary-alkyl amine dehydrogenase [NAD(P)+] (EC 1.4.1.28); glutamate dehydrogenase [NAD(P)+] (EC 1.4.1.3) [Homo sapiens GLUD1, GLUD2; Mus musculus Glud1; Arabidopsis thaliana GDH1, GDH2, GSH3]; valine dehydrogenase (NADP+) (EC 1.4.1.8); leucine dehydrogenase (EC 1.4.1.9) [Bacillus subtilis subsp. subtilis str. 168 yqiT]: L-alanine + H2O + NAD+ = pyruvate + NH3 + NADH + H+
   note: natural substrates
   ids: KEGG R00396; MetaCyc ALANINE-DEHYDROGENASE-RXN; SABIO-RK 857; BRENDA BR33794
- succinate-semialdehyde dehydrogenase [NAD(P)+] (EC 1.2.1.16) [Saccharomyces cerevisiae S288C UGA2; Escherichia coli K-12 sad]; succinate-semialdehyde dehydrogenase (NAD+) (EC 1.2.1.24) [Homo sapiens ALDH2, ALDH5A1; Mus musculus Aldh2, Aldh5a1; Escherichia coli K-12 puuC; Arabidopsis thaliana ALDH5F1]; 2,5-dioxovalerate dehydrogenase (EC 1.2.1.26) [Bacillus subtilis subsp. subtilis str. 168 gucD]; succinate-semialdehyde dehydrogenase (NADP+) (EC 1.2.1.79) [Escherichia coli K-12 gabD; Bacillus subtilis subsp. subtilis str. 168 gabD]; aldose reductase (EC 1.1.1.21) [Homo sapiens AKR1B1; Mus musculus Akr1b7, Akr1b8, Akr1b1; Saccharomyces cerevisiae S288C GRE3]: succinate semialdehyde + NADP+ + H2O = succinate + NADPH + H+
   note: NADH (see R00713); natural substrates
   ids: KEGG R00714; MetaCyc RXN0-5293,SUCCSEMIALDDEHYDROG-RXN; SABIO-RK 1086; BRENDA BR29388
- succinate-semialdehyde dehydrogenase [NAD(P)+] (EC 1.2.1.16) [Saccharomyces cerevisiae S288C UGA2; Escherichia coli K-12 sad]; aminobutyraldehyde dehydrogenase (EC 1.2.1.19) [Homo sapiens ALDH1A1, ALDH9A1, ALDH2; Mus musculus Aldh1a1, Aldh9a1, Aldh2; Escherichia coli K-12 patD, puuC; Arabidopsis thaliana ALDH10A8, ALDH10A9]; glycolaldehyde dehydrogenase (EC 1.2.1.21) [Escherichia coli K-12 aldA]; succinate-semialdehyde dehydrogenase (NAD+) (EC 1.2.1.24) [Homo sapiens ALDH2, ALDH5A1; Mus musculus Aldh2, Aldh5a1; Escherichia coli K-12 puuC; Arabidopsis thaliana ALDH5F1]; 2,5-dioxovalerate dehydrogenase (EC 1.2.1.26) [Bacillus subtilis subsp. subtilis str. 168 gucD]; aldehyde dehydrogenase (NAD+) (EC 1.2.1.3) [Homo sapiens ALDH1A1, ALDH1B1, ALDH3A2, ALDH3B2, ALDH7A1, ALDH9A1, ALDH2; Mus musculus Aldh1a1, Aldh1a7, Aldh1b1, Aldh3a2, Aldh3b2, Aldh3b3, Aldh7a1, Aldh9a1, Aldh2; Saccharomyces cerevisiae S288C ALD2, ALD3, HFD1; Arabidopsis thaliana ALDH22A1, ALDH2B4, ALDH2B7, ALDH2C4, ALDH3F1, ALDH3H1, ALDH3I1, ALDH7B4; Bacillus subtilis subsp. subtilis str. 168 ywdH, aldX, dhaS, aldY]; succinate-semialdehyde dehydrogenase (NADP+) (EC 1.2.1.79) [Escherichia coli K-12 gabD; Bacillus subtilis subsp. subtilis str. 168 gabD]; L-glutamate gamma-semialdehyde dehydrogenase (EC 1.2.1.88) [Homo sapiens ALDH4A1; Mus musculus Aldh4a1; Saccharomyces cerevisiae S288C PUT2; Escherichia coli K-12 putA; Arabidopsis thaliana ALDH12A1; Bacillus subtilis subsp. subtilis str. 168 putC, rocA]: succinate semialdehyde + NAD+ + H2O = succinate + NADH + H+
   note: NADP+ (ec 1.2.1.16, see R00714); natural substrates
   ids: KEGG R00713; MetaCyc RXN0-5293_WOP,SUCCINATE-SEMIALDEHYDE-DEHYDROGENASE-RXN; SABIO-RK 1085; BRENDA BR29388_WOP
- D-aspartate oxidase (EC 1.4.3.1) [Homo sapiens DDO; Mus musculus Ddo]; D-glutamate(D-aspartate) oxidase (EC 1.4.3.15); D-amino-acid oxidase (EC 1.4.3.3) [Homo sapiens DAO; Mus musculus Dao]: D-aspartate + H2O + O2 = oxaloacetate + NH3 + H2O2
   note: see R00357; natural substrates
   ids: KEGG R00359; MetaCyc D-ASPARTATE-OXIDASE-RXN; SABIO-RK 828; BRENDA BR36873
Gene names in square brackets are Swiss-Prot proteins with that EC number.